Curated chemical-gene interactions, Comparative Toxicogenomics Database
Organism: Rattus norvegicus

The compound results in increased expression of protein:
- Cyba, Nos3 (PMID 16271043)
- Il6, Tnf (PMID 19564549)
- Edn1 (PMID 16054168)
- Nppa (PMID 2965178)
- Ptgs2 (PMID 15834289)
- Vcam1 (PMID 11834524)

The compound results in increased activity of protein:
- Agt (PMID 9087624)
- Xdh (PMID 16271043)

The compound results in decreased expression of mRNA:
- Nr3c1, Nr3c2 (PMID 8969928)

The compound results in decreased expression of protein:
- Sod1 (PMID 12646410)
- Sod2 (PMID 11834524)

The compound results in increased expression of mRNA:
- Cyba (PMID 16271043)

The compound results in increased expression of:
- Edn1 (PMID 12600921)

The compound affects the localization of protein:
- Ncf1 (PMID 16271043)

The compound results in decreased phosphorylation of protein:
- Nos3 (PMID 14993198)

The compound results in increased phosphorylation of protein:
- Nr3c1 (PMID 22465009)

The compound results in decreased activity of protein:
- Slco1a1 (PMID 11883641)

Interactions in context:
- acetovanillone inhibits the reaction [[the compound co-treated with Sodium Chloride] results in increased expression of BAX protein] (PMID 22431579)
- Atrasentan inhibits the reaction [[the compound co-treated with Sodium Chloride] results in increased expression of BAX protein] (PMID 22431579)
- [the compound co-treated with Sodium Chloride] results in increased expression of BAX protein (PMID 22431579)
- acetovanillone inhibits the reaction [[the compound co-treated with Sodium Chloride] results in decreased expression of BCL2 protein] (PMID 22431579)
- Atrasentan inhibits the reaction [[the compound co-treated with Sodium Chloride] results in decreased expression of BCL2 protein] (PMID 22431579)
- [the compound co-treated with Sodium Chloride] results in decreased expression of BCL2 protein (PMID 22431579)
- CAT protein results in increased susceptibility to [tert-Butylhydroperoxide co-treated with the compound co-treated with tempol] (PMID 12646410)
- [the compound co-treated with Sodium Chloride, Dietary] results in increased expression of CCL2 mRNA (PMID 21135038)
- [the compound co-treated with Sodium Chloride, Dietary] results in increased expression of CCL2 protein (PMID 21135038)
- Mineralocorticoid Receptor Antagonists inhibits the reaction [[the compound co-treated with Sodium Chloride, Dietary] results in increased expression of CCL2 protein] (PMID 21135038)
- [the compound co-treated with Sodium Chloride] results in increased expression of CYBA protein (PMID 22431579)
- Plant Extracts inhibits the reaction [the compound binds to CYP11B1 protein] (PMID 15666820)
- Clofibrate inhibits the reaction [the compound results in increased expression of EDN1 protein] (PMID 16054168)
- Mibefradil inhibits the reaction [[Sodium Chloride, Dietary co-treated with the compound] results in increased expression of EDN1 mRNA] (PMID 8934362)
- [Sodium Chloride, Dietary co-treated with the compound] results in increased expression of EDN1 mRNA (PMID 8934362)
- [Sodium Chloride, Dietary co-treated with the compound] results in increased expression of EDN1 protein (PMID 1860718)
- [5-(dimethylamino)-N-(3,4-dimethyl-5-isoxazolyl)-1-naphthalenesulfonamide binds to and results in decreased activity of EDNRA protein] inhibits the reaction [the compound results in increased chemical synthesis of Reactive Oxygen Species] (PMID 16271043)
- [the compound co-treated with Sodium Chloride] results in increased expression of EDNRA protein (PMID 22431579)
- EDNRA protein affects the susceptibility to the compound (PMID 12600921)
- 4,5-dianilinophthalimide inhibits the reaction [EGF protein results in increased susceptibility to the compound] (PMID 11751714)
- EGF protein results in increased susceptibility to the compound (PMID 11751714)
- RTKI cpd inhibits the reaction [EGF protein results in increased susceptibility to the compound] (PMID 11751714)
- the compound promotes the reaction [EP300 protein binds to SULT1A1 promoter] (PMID 22465009)
- the compound promotes the reaction [EP300 protein binds to TAT promoter] (PMID 22465009)
- [the compound co-treated with Sodium Chloride, Dietary] results in increased expression of FABP3 protein (PMID 21135038)
- Mineralocorticoid Receptor Antagonists inhibits the reaction [[the compound co-treated with Sodium Chloride, Dietary] results in increased expression of FABP3 protein] (PMID 21135038)
- GAS6 protein promotes the reaction [the compound results in increased expression of IL6 protein] (PMID 19564549)
- GAS6 protein promotes the reaction [the compound results in increased expression of TNF protein] (PMID 19564549)
- acetovanillone inhibits the reaction [[the compound co-treated with Sodium Chloride] results in decreased expression of GPX1 protein] (PMID 22431579)
- Atrasentan inhibits the reaction [[the compound co-treated with Sodium Chloride] results in decreased expression of GPX1 protein] (PMID 22431579)
- [the compound co-treated with Sodium Chloride] results in decreased expression of GPX1 protein (PMID 22431579)
- [the compound co-treated with Sodium Chloride, Dietary] results in increased expression of HAVCR1 mRNA (PMID 21135038)
- [the compound co-treated with Sodium Chloride, Dietary] results in increased expression of IL1B mRNA (PMID 21135038)
- [the compound co-treated with Sodium Chloride, Dietary] results in increased expression of LCN2 mRNA (PMID 21135038)
- Mineralocorticoid Receptor Antagonists inhibits the reaction [[the compound co-treated with Sodium Chloride, Dietary] results in increased expression of LCN2 mRNA] (PMID 21135038)
- NOS3 protein inhibits the reaction [the compound results in increased expression of VCAM1 protein] (PMID 11834524)
- [the compound co-treated with Sodium Chloride] results in increased expression of NOX1 protein (PMID 22431579)
- the compound promotes the reaction [NR3C1 protein binds to TAT promoter] (PMID 22465009)
- [PDGFA protein binds to PDGFB protein] which results in increased susceptibility to the compound (PMID 11751714)
- [the compound co-treated with Sodium Chloride] results in increased expression of RAC1 protein (PMID 22431579)
- [the compound co-treated with Sodium Chloride] results in decreased expression of REN protein (PMID 11039)
- the compound inhibits the reaction [SLC22A2 protein results in increased uptake of Tetraethylammonium] (PMID 9830022)
- the compound inhibits the reaction [SLC22A3 protein results in increased uptake of Tetraethylammonium] (PMID 9830022)
- the compound inhibits the reaction [SLCO1A1 protein results in increased uptake of estradiol-17 beta-glucuronide] (PMID 11883641)
- acetovanillone inhibits the reaction [[the compound co-treated with Sodium Chloride] results in decreased expression of SOD1 protein] (PMID 22431579)
- Atrasentan inhibits the reaction [[the compound co-treated with Sodium Chloride] results in decreased expression of SOD1 protein] (PMID 22431579)
- [the compound co-treated with Sodium Chloride] results in decreased expression of SOD1 protein (PMID 22431579)
- tempol inhibits the reaction [the compound results in decreased expression of SOD1 protein] (PMID 12646410)
- acetovanillone inhibits the reaction [[the compound co-treated with Sodium Chloride] results in decreased expression of SOD2 protein] (PMID 22431579)
- Atrasentan inhibits the reaction [[the compound co-treated with Sodium Chloride] results in decreased expression of SOD2 protein] (PMID 22431579)
- [the compound co-treated with Sodium Chloride] results in decreased expression of SOD2 protein (PMID 22431579)
- SOD2 protein inhibits the reaction [the compound results in increased expression of VCAM1 protein] (PMID 11834524)
- [the compound co-treated with Sodium Chloride, Dietary] results in increased expression of SPP1 mRNA (PMID 21135038)
- [the compound co-treated with Sodium Chloride, Dietary] results in increased expression of SPP1 protein (PMID 21135038)
- Mineralocorticoid Receptor Antagonists inhibits the reaction [[the compound co-treated with Sodium Chloride, Dietary] results in increased expression of SPP1 mRNA] (PMID 21135038)
- [the compound co-treated with Sodium Chloride, Dietary] results in increased expression of TNC mRNA (PMID 21135038)
- Mineralocorticoid Receptor Antagonists inhibits the reaction [[the compound co-treated with Sodium Chloride, Dietary] results in increased expression of TNC mRNA] (PMID 21135038)
- Spironolactone inhibits the reaction [[the compound co-treated with Sodium Chloride, Dietary] results in increased expression of TNC mRNA] (PMID 21135038)
- acetovanillone inhibits the reaction [[the compound co-treated with Sodium Chloride] results in increased expression of TP53 protein] (PMID 22431579)
- Atrasentan inhibits the reaction [[the compound co-treated with Sodium Chloride] results in increased expression of TP53 protein] (PMID 22431579)
- [the compound co-treated with Sodium Chloride] results in increased expression of TP53 protein (PMID 22431579)
- the compound promotes the reaction [XDH protein results in increased chemical synthesis of Reactive Oxygen Species] (PMID 16271043)

Effects on cell and tissue processes:
- [Ketoconazole results in decreased C21-steroid hormone metabolic process] which results in increased abundance of the compound, in Plasma (PMID 26610754)
- [daidzein affects hormone metabolic process] which results in increased abundance of the compound, in Plasma (PMID 39954026)
- [the compound co-treated with Sodium Chloride] results in increased negative regulation of heart rate, in Heart (PMID 33338514)
- [the compound co-treated with Sodium Chloride] inhibits the reaction [Isoproterenol results in increased negative regulation of vasoconstriction], in Heart, Coronary Vessels (PMID 33338514)
- Cannabidiol inhibits the reaction [[the compound co-treated with Sodium Chloride] inhibits the reaction [3-(2-hydroxy-4-(1,1-dimethylheptyl)phenyl)-4-(3-hydroxypropyl)cyclohexanol results in increased positive regulation of relaxation of cardiac muscle]], in Heart Ventricles (PMID 33338514)
- [the compound co-treated with Sodium Chloride] inhibits the reaction [3-(2-hydroxy-4-(1,1-dimethylheptyl)phenyl)-4-(3-hydroxypropyl)cyclohexanol results in increased positive regulation of relaxation of cardiac muscle], in Heart Ventricles (PMID 33338514)
- [the compound co-treated with Sodium Chloride] inhibits the reaction [Isoproterenol results in increased positive regulation of relaxation of cardiac muscle], in Heart Ventricles (PMID 33338514)
- [the compound co-treated with Sodium Chloride] results in increased positive regulation of systemic arterial blood pressure, in Cardiovascular System (PMID 33338514)
- Cannabidiol inhibits the reaction [[the compound co-treated with Sodium Chloride] results in increased positive regulation of unidimensional cell growth], in Heart Ventricles, Myocytes, Cardiac (PMID 33338514)
- [the compound co-treated with Sodium Chloride] results in increased positive regulation of unidimensional cell growth, in Heart Ventricles, Myocytes, Cardiac (PMID 33338514)
- [the compound co-treated with Sodium Chloride] inhibits the reaction [Carbachol results in increased positive regulation of vasoconstriction], in Heart, Coronary Vessels (PMID 33338514)
- Angiotensin-Converting Enzyme Inhibitors inhibits the reaction [[Sodium Chloride, Dietary co-treated with the compound] results in increased regulation of blood pressure], in Cardiovascular System (PMID 3894513)
- [Angiotensin-Converting Enzyme Inhibitors inhibits the reaction [[Sodium Chloride, Dietary co-treated with the compound] results in increased regulation of blood pressure]] which results in decreased abundance of Vasopressins, in Cardiovascular System (PMID 3894513)
- Carbachol promotes the reaction [[the compound co-treated with Sodium Chloride, Dietary] results in increased regulation of blood pressure], in Cardiovascular System (PMID 6697339)
- [the compound co-treated with Sodium Chloride, Dietary] results in increased regulation of blood pressure, in Cardiovascular System (PMID 6697339)
- [the compound co-treated with Sodium Chloride] results in increased regulation of blood pressure, in Cardiovascular System (PMID 2369495, 3022083, 8335286)
- the compound results in increased regulation of blood pressure, in Blood Vessels (PMID 7449276)
- [Sodium Chloride, Dietary co-treated with the compound] results in increased regulation of blood pressure, in Cardiovascular System (PMID 3894513)
- [[Sodium Chloride, Dietary co-treated with the compound] results in increased regulation of blood pressure] which results in increased abundance of Vasopressins, in Cardiovascular System (PMID 3894513)
- [the compound co-treated with Sodium Chloride, Dietary] results in decreased regulation of cell size, in Cerebrum (PMID 2188050)
- [the compound co-treated with Sodium Chloride] results in increased renal sodium excretion, in Kidney (PMID 11039)
- the compound results in increased renal sodium excretion, in Urine (PMID 7435559)
- [Atorvastatin results in decreased steroid biosynthetic process] which results in decreased abundance of the compound, in Testis (PMID 29574565)
- [Atorvastatin results in decreased steroid biosynthetic process] which results in decreased abundance of the compound, in Adrenal Glands (PMID 29574565)
- [Atorvastatin results in decreased steroid biosynthetic process] which results in increased abundance of the compound, in Brain (PMID 29574565)
- [ammonium 2,3,3,3-tetrafluoro-2-(heptafluoropropoxy)-propanoate affects steroid metabolic process] which results in increased abundance of the compound, in Liver (PMID 38583503)
- [Sodium Chloride co-treated with the compound] inhibits the reaction [Acetylcholine results in increased vasodilation], in Mesenteric Arteries (PMID 9353849)
- [Sodium Chloride co-treated with the compound] inhibits the reaction [Adenosine Diphosphate results in increased vasodilation], in Mesenteric Arteries (PMID 9353849)
- [Sodium Chloride co-treated with the compound] inhibits the reaction [Isoproterenol results in increased vasodilation], in Mesenteric Arteries (PMID 9353849)
- [Sodium Chloride co-treated with the compound] inhibits the reaction [Nitroprusside results in increased vasodilation], in Mesenteric Arteries (PMID 9353849)

Compound: Desoxycorticosterone (MeSH D003900)
